A KEGG ortholog group

Pathways:
Ribosome (map03010)

Functional classification:
KEGG Orthology (KO) > Brite Hierarchies > Protein families: genetic information processing > Ribosome
Ribosome > Ribosomal proteins > Mitochondria/ Chloroplast > Large subunit
Ribosome > Ribosomal proteins > Bacteria > Large subunit
Ribosomal proteins [br01610.html] > Ribosomal proteins in prokaryotes and eukaryotes

This ortholog is large subunit ribosomal protein L35.
KEGG ortholog K02916
Symbol: RP-L35, MRPL35, rpmI

Genes in model organisms:
Homo sapiens (human): MRPL35
Mus musculus (house mouse): Mrpl35
Drosophila melanogaster (fruit fly): mRpL35
Caenorhabditis elegans (nematode): mrpl-35
Arabidopsis thaliana (thale cress): PRPL35
Escherichia coli K-12 MG1655: rpmI
Bacillus subtilis subsp. subtilis 168: rpmI
Rattus norvegicus (rat): Mrpl35
Danio rerio (zebrafish): mrpl35
Oryza sativa japonica (Japanese rice): 4341664
Mycobacterium tuberculosis H37Rv: rpmI
Pseudomonas aeruginosa PAO1: rpmI
Synechocystis sp. PCC 6803: rpl35

Cross-references:
COG: COG0291
GO: 0005762 0022625

References:
Haentjens-Sitri J et al. A competition mechanism regulates the translation of the Escherichia coli operon encoding ribosomal proteins L35 and L20. J Mol Biol 375:612-25 (2008) doi:10.1016/j.jmb.2007.10.058
